Operon: bamD
Species: Escherichia coli K-12 MG1655
Database: RegulonDB 14.5
Location: 2736146-2736883, forward strand
Promoter sequences: the transcription start is the capital letter

Genes in order:
1. bamD (b2595): outer membrane protein assembly factor BamD

Transcription units:
- bamD, from promoter bamDp2 (sigma24), start -185 from bamD, sequence ttttattcgcgaacgtgaataatccgggaacatttcggccaaagcctgatctaagcgttgAccgagttggttttcggacac. Weak evidence.
- bamD, from promoter bamDp1 (sigma24), start -140 from bamD, sequence ctgatctaagcgttgaccgagttggttttcggacaccgttgcagtgagctgtactcgttgTgccatatatactgcttcttc. Weak evidence.
